Nitrogen metabolism: steps and enzymes across species

Class: Nitrogen metabolism. Curated in 43 organisms.

Members:
- Peroxynitrite isomerase (EC 5.99.-.-), 21 proteins: peroxynitrite = nitrate
- Peroxynitrite isomerase 1 (EC 5.99.-.-), 15 proteins: peroxynitrite = nitrate
- Peroxynitrite isomerase 2 (EC 5.99.-.-), 15 proteins: peroxynitrite = nitrate
- Peroxynitrite isomerase THAP4 (EC 5.99.-.-), 4 proteins: peroxynitrite = nitrate
- Arginase-1 (EC 3.5.3.1), 1 protein: L-arginine + H2O = urea + L-ornithine
- Hydrazine dehydrogenase (EC 1.7.2.8), 1 protein: hydrazine + 4 Fe(III)-[cytochrome c] = N2 + 4 Fe(II)-[cytochrome c] + 4 H(+)
- Hydrazine synthase subunit beta, 1 protein
- Hydrazine synthase subunit gamma (EC 1.7.2.7), 1 protein: hydrazine + 3 Fe(III)-[cytochrome c] + H2O = nitric oxide + 3 Fe(II)-[cytochrome c] + NH4(+) + 2 H(+)
- Hydrazine synthase subunit alpha (EC 1.7.2.7), 1 protein: hydrazine + 3 Fe(III)-[cytochrome c] + H2O = nitric oxide + 3 Fe(II)-[cytochrome c] + NH4(+) + 2 H(+)
- Peroxynitrite isomerase Rv2717c (EC 5.99.-.-), 1 protein: peroxynitrite = nitrate
